DUSP1 (dual specificity phosphatase 1)
Signalling relations curated in SPIKE. Organism: Homo sapiens.

- Upstream: EGR1 activates (+) DUSP1 [Zhang 2001, PMID 11165042]
- Upstream: ELAVL1 activates (+) DUSP1 by mrna stability [Kuwano 2008, PMID 18490444]
- Upstream: NFkB activates (+) DUSP1 by transcription regulation [Wang 2008, PMID 18508759]
- Upstream: TP53 activates (+) DUSP1 by transcription regulation [Li M 2003, PMID 12890671]
- Downstream: DUSP1 inhibits (-) ERK by dephosphorylation [Liu 2005, PMID 16081065]
- Downstream: DUSP1 inhibits (-) MAPK14 by dephosphorylation [Zakkar 2008, PMID 18723442]
- Downstream: DUSP1 inhibits (-) JNK by dephosphorylation [Wang 2008, PMID 18508759]
- Downstream: DUSP1 inhibits (-) p38 by dephosphorylation [Imasato A 2002, PMID 12356755]
- Interacts with: MAPK14 (Y2H) [PMID 20936779]; SKP2 (Y2H) [PMID 16286470, 17145710]; CUL1 (Y2H) [PMID 17145710]; CDC34 (Y2H) [PMID 17145710]; CKS1B (Y2H) [PMID 17145710]; MAPK1 (Y2H) [PMID 16286470, 17145710]; RPS27A (Y2H) [PMID 16286470, 17145710]